# Protein N5-methyl-L-glutamine
KEGG compound C20858

## Properties
  Formula: C7H11N3O3R2

## Reactions
  Protein glutamine + S-Adenosyl-L-methionine <=> Protein N5-methyl-L-glutamine + S-Adenosyl-L-homocysteine (R10806, EC 2.1.1.297, 2.1.1.298)

## Cross-references
  PubChem: 254741324
